EC 3.6.4.B1: kinesin K16 (BRENDA)
Reaction: ATP + H2O = ADP + phosphate
Class: Hydrolases > Acting on acid anhydrides > Acting on acid anhydrides to facilitate cellular and subcellular movement
Synonyms: AtPAKRP1, AtPAKRP1L, GhKCH1, K16MD, KCBP, KIF 14, KIF18A, KIF4, KIF5, KIF5B, KIF5C, KIFC5A, kinesin K-16, kinesin K16, kinesin K16MD, kinesin KIF17b, kinesin kif5c, kinesin superfamily protein 5B, kinesin-1 motor protein, kinesin-like calmodulin-binding protein, KLP-6 kinesin, MS-KIF18A
BRENDA pathways: oxidative phosphorylation
KEGG pathways: Biosynthesis of secondary metabolites; Purine metabolism
MetaCyc pathways: ATP biosynthesis

Protein:
- Gallus gallus, Mus musculus, Caenorhabditis elegans, Homo sapiens, Oryza sativa, Solanum tuberosum, Arabidopsis thaliana, Drosophila melanogaster [Dathe 2004, Zhang 2004, Peden 2005, Lee 2004, Jimeno 2006, Umeki 2006a, Vinogradova 2004, Kotaja 2006, Luboshits 2006, Pan 2004, Umeki 2006b, Umeki 2006c, Smith 2006, Gruneberg 2006, Cho 2009, Tanaka 2010]
- cv Coker 130; Gossypium hirsutum [Preuss 2004]
- isoform KCBP; Solanum tuberosum [Vinogradova 2008]
- isoform KIF5C; Rattus norvegicus [Dunn 2008]
- isoform KIFC5A; Mus musculus [Christodoulou 2006]
- isoforms KIF5A, KIF5B, KIF5C; Homo sapiens [Cho 2007]
- patients with idiopathic inflammatory myopathies; Homo sapiens [Bernasconi 2008]
- testis-specific isoform KIF17b; Mus musculus [Saade 2007]

Natural substrates and products:
- function of Spatial in spermatid differentiation as a cargo of kinesin KIF17b; Mus musculus [Saade 2007]
- kinesin-1 preferentially binds to and trafficks on detyrosinated microtubules in vivo, providing a potential bias for the spatial targeting of kinesin-1 based cargo transport; Rattus norvegicus [Dunn 2008]
- role for KIF18A and estrogen receptor alpha in a non-genomic response of MBA-15 cells challenged with 17beta-estrogen; Mus musculus [Luboshits 2006]
- the selection of a large array of cargoes for transport by a restricted number of kinesin motor proteins is mediated by adaptor proteins such as Ran-binding protein 2; Homo sapiens [Cho 2007]
- ATP + H2O -> ADP + phosphate; Oryza sativa [Umeki 2006a]
- ATP + H2O -> ADP + phosphate (GhKCH1 may play a role in organizing the actin network in coordination with the cortical microtubule array); Gossypium hirsutum [Preuss 2004]
- ATP + H2O -> ADP + phosphate (KIF17b is involved in the nucleocytoplasmic transport of RNA and of a transcriptional coactivator. A functional interplay between KIF17b and MIWI might be needed for the leading of haploid RNAs in the chromatoid body); Mus musculus [Kotaja 2006]
- ATP + H2O -> ADP + phosphate (KIF4 is involved in cytokinesis); Homo sapiens [Lee 2004]
- ATP + H2O -> ADP + phosphate (KLP-6 kinesin is required for male mating behaviors and polycystin localization in Caenorhabditis elegans); Caenorhabditis elegans [Peden 2005]
- ATP + H2O -> ADP + phosphate (interactions between MS-KIF18A, ERalpha and caveolin-1 are involved in the estrogen non-genomic response and the activation of the ERK pathway in MBA-15 cells); Mus musculus [Luboshits 2006]
- ATP + H2O -> ADP + phosphate (the enzyme KIF5 promotes microtubule glidin); Gallus gallus [Jimeno 2006]

Substrates and products:
- ATP + H2O -> ADP + phosphate; Gossypium hirsutum, Caenorhabditis elegans, Homo sapiens, Gallus gallus, Mus musculus, Drosophila melanogaster [Preuss 2004, Peden 2005, Lee 2004, Jimeno 2006, Kotaja 2006, Cho 2009]
- ATP + H2O -> ADP + phosphate (highly dynamic expression pattern for kif5c in a variety of developing tissues including neuronal and mesodermal tissues. In young embryos the expression pattern around Hensens node is asymmetric with stronger expression on the right side, implying that kif5c is involved in the formation of the left-right body axis. At later stages, kif5c expression is found in the paraxial, intermediate and somatic mesoderm and in the tail bud. The expression in the paraxial mesoderm occurs first during segmentation and continues in the epithelial somites and the dermomyotome. During neurulation kif5c is expressed in ectodermal and neural-plate cells. In older embryos, the expression is restricted to the dorsal root and cranial ganglia, neural tube and olfactory tract); Gallus gallus [Dathe 2004]

Activators (+):
- kinesin-binding domain (activates KIF5B by 10fold in the presence of microtubules); Drosophila melanogaster [Cho 2009]
- microtubule (the ATPase activity of the N-terminal motor of KIF5B (50 nM), but not the C-terminal coiled-coil tail domains of KIF5B (10 mM) and full-length KIF5B (50 nM), is stimulated by microtubules (300 nM)); Drosophila melanogaster [Cho 2009]
- microtubule (up to 10fold activation. Half-maximal concentration for activation 0.005 mM); Oryza sativa [Umeki 2006a]
- RAN-binding protein 2 (allosteric activator that boosts directly the activity of a kinesin, activates the ATPase activity of KIF5B approximately 30fold in the presence of microtubules and ATP); Drosophila melanogaster [Cho 2009]
- RBD2-KBD-RBD3 (induces unfolding and modest activation of KIF5B in the absence of microtubules); Drosophila melanogaster [Cho 2009]

Inhibitors (-):
- Ca2+ (Ca2+-calmodulin inhibits the binding of kinesin-like calmodulin-binding protein to microtubules by blocking the microtubule-binding sites of kinesin-like calmodulin-binding protein); Solanum tuberosum [Vinogradova 2004]
- NaCl (basal activity is independent of NaCl, microtubule-activated enzyme shows 50% inhibition at around 40 mM); Oryza sativa [Umeki 2006a]

Specific activity:
- 1.62 µmol/min/mg (pH 7.0, 25°C); Oryza sativa [Umeki 2006a]
- 16.2 µmol/min/mg (pH 7.0, 25°C, presence of microtubules); Oryza sativa [Umeki 2006a]

Localisation:
- chromatoid body; Mus musculus [Kotaja 2006]
- chromosome (in addition to association with segregating chromosomes through entire mitosis, it also localizes to the midzone and to midbody at ana/telophase through cytokinesis. In cells at cytokinesis, KIF4 appears as a doublet facing each other at the apical ends of two daughter cells); Homo sapiens [Lee 2004]
- cilium (KLP-6 protein is targeted via its carboxy terminus to cilia. KLP-6 colocalizes with the polycystins in cilia of male-specific neurons); Caenorhabditis elegans [Peden 2005]
- cytosol; Mus musculus, Homo sapiens [Luboshits 2006]
- cytosol (in peripheral blood lymphocytes stimulated with mitogens, KIF4 expression is upregulated, and the protein is localized in the cytoplasm associated with lysosome-associated protein 1+ and perforin+ lysosomal vesicles); Homo sapiens [Bernasconi 2008]
- microtubule (KIP4 forms a ring structure wrapping around the microtubule bundles); Homo sapiens [Lee 2004]
- microtubule (associated with); Gossypium hirsutum [Preuss 2004]
- microtubule (in the absence of nucleotides, 75% of K16 is associated with microtubules. In presence of ADP and ATP, 55% and 65%, respectively, are associated); Oryza sativa [Umeki 2006a]
- microtubule (localization to a subset of microtubules in live cells. Puncta move at speeds of up to 1micrometer per s and exchange into cortically labelled clusters at microtubule ends. Movement is dependent on the presence of a functional motor domain); Rattus norvegicus [Dunn 2008]
- nucleus; Mus musculus, Homo sapiens [Luboshits 2006]
- phragmoplast (AtPAKRP1 is associated with the phragmoplast in the middle of interdigitating microtubules); Arabidopsis thaliana [Pan 2004]
- phragmoplast (AtPAKRP1L is present exclusively in the middle of the phragmoplast, where anti-parallel microtubules interdigitate); Arabidopsis thaliana [Pan 2004]
- plasma membrane; Mus musculus, Homo sapiens [Luboshits 2006]
- spindle (localization of KIF14 and citron kinase to the central spindle and midbody is codependent, they form a complex depending on the activation state of citron kinase); Homo sapiens [Gruneberg 2006]
- spindle (mitotic); Mus musculus [Zhang 2004]

Source tissue:
- cotton fiber (associated with); Gossypium hirsutum [Preuss 2004]
- embryo; Gallus gallus [Dathe 2004]
- embryo (brain); Gallus gallus [Jimeno 2006]
- HeLa cell; Homo sapiens [Lee 2004]
- lymphocyte (in peripheral blood lymphocytes stimulated with mitogens, KIF4 expression is upregulated, and the protein is localized in the cytoplasm associated with lysosome-associated protein 1+ and perforin+ lysosomal vesicles); Homo sapiens [Bernasconi 2008]
- marrow cell (mesenchymal marrow cell); Homo sapiens [Luboshits 2006]
- MBA-15 cell; Mus musculus [Luboshits 2006]
- MBA-15 cell (marrow stromal cell line); Mus musculus [Luboshits 2006]
- muscle (in muscles of patients with idiopathic inflammatory myopathies, KIF4-positive inflammatory cells are found. In polymyositis and inclusion body myositis, KIF4-positive cells are mainly located around individual muscle fibers, whereas in dermamyositis, KIF4-positive cells are also near blood vessels. KIF4-positive cells are not specific to any immune lineage); Homo sapiens [Bernasconi 2008]
- neuron (sensory, with exposed ciliated endings); Caenorhabditis elegans [Peden 2005]
- NIH-3T3 cell; Mus musculus [Zhang 2004]
- sperm (in manchette and the principal piece of the sperm tail, KIF17b co-localizes with Spatial-epsilon, i.e. stromal protein associated with thymus and lymph-node); Mus musculus [Saade 2007]
- testis; Mus musculus, Homo sapiens [Kotaja 2006, Gruneberg 2006]

Variants:
- in KIF14 depleted cells, citron kinase but not other components of the central spindle and cleavage furrow fail to localize. Localization of KIF14 and citron kinase to the central spindle and midbody is codependent, they form a complex depending on the activation state of citron kinase; Homo sapiens [Gruneberg 2006]
- overexpression of KIFC5A in mouse cells causes the formation of aberrant, non-separated microtubule asters and mitotic arrest in a prometaphase-like state. KIFC5A knockdown partly rescues the phenotype caused by inhibition of plus-end directed motor Eg5 by monastrol on the mitotic spindle. Silencing also results in centrosome amplification detectable throughout the cell cycle. KIFC5A interacts with nucleotide-binding proteins 1 and 2. Knockdown of nucleotide-binding protein 1 or double knockdown of nucleotide-binding proteins 1 and 2 both phenocopy the KIFC5A silencing effect; Mus musculus [Christodoulou 2006]
- Q101C (modification in loop L5 and labeling of mutant Cys residue with 2-(4'-(2''-iodoacetamido)phenyl)aminonaphthalene-6-sulfonic acid. In the absence of nucleotides, label is incorporated at almost equimolar ratio into loop L5. In the presence of ATP and ADP, the incorporated amount is reduced to 0.62 and 0.32 mol label per mol of motor domain, respectively); Oryza sativa [Umeki 2006c]
- T93N (rigor-mutant, binds to microtubules but fails to move along them); Rattus norvegicus [Dunn 2008]

Subunits:
- KIFC5A interacts with nucleotide-binding proteins 1 and 2. Knockdown of nucleotide-binding protein 1 or double knockdown of nucleotide-binding proteins 1 and 2 both phenocopy the KIFC5A silencing effect; Mus musculus [Christodoulou 2006]
- Ran-binding protein 2 associates selectively with kinesins KIF5B and KIF5C, but not KIF5A. A single residue conserved in KIF5B and KIF5C, but not KIF5A, confers KIF5-isotype-specific association with RanBP2. Interaction is also mediated by a conserved leucine-like heptad motif present in KIF5s and KBD of RanBP2. Selective inhibition of the interaction between kinesin-bindiing domain of RanBP2 and KIF5B/KIF5C in cell lines causes perinuclear clustering of mitochondria, but not of lysosomes, deficits inmitochondrialmembrane potential and cell shrinkage; Homo sapiens [Cho 2007]
- contrary to Oryza sativa, modification of brain or skeletal muscle K16 with photoreactive ATP derivative, 2'(3')-O-(4-benzoylbenzoyl)-1,N6-etheno-ATP and UV-irradiation does not result in intermolecular cross-linking; Mus musculus [Umeki 2006b]
- in kinesin-like calmodulin binding protein, calmodulin binds to helix alpha4 and inserts itself between the motor and the microtubule. Positioning of the calmodulin binding helix is not decided by crystal packing forces but is determined by the conformational state of the motor; Solanum tuberosum [Vinogradova 2008]
- interaction of KIF18A with estrogen receptor ERalpha; Mus musculus, Homo sapiens [Luboshits 2006]
- interaction of kinesin heavy chain KIF5C with gamma-aminobutyric acid type A receptor interacting factor-1 GRIF-1. Direct association between the two proteins at the KIF5C C-terminal and GRIF-1 N-terminal regions. GRIF-1 can bind to the tetrameric kinesin light chain/kinesin heavy-chain complex; Homo sapiens [Smith 2006]
- isoform KIF14 interacts with microtubule-bundling protein PRC1 and targets to the central spindle via this interaction; Homo sapiens [Gruneberg 2006]
- modification of K16 with photoreactive ATP derivative, 2'(3')-O-(4-benzoylbenzoyl)-1,N6-etheno-ATP and UV-irradiation results in intermolecular cross-linking in presence of ADP or ATP. No cross-linking is observed in absence of nucleotide; Oryza sativa [Umeki 2006b]
- x * 60000, calculated for full-length protein, x * 38000, SDS-PAGE and calculated for motor domain; Oryza sativa [Umeki 2006a]

Molecular weight:
- 38000 Da (x * 60000, calculated for full-length protein, x * 38000, SDS-PAGE and calculated for motor domain); Oryza sativa [Umeki 2006a]
- 60000 Da (x * 60000, calculated for full-length protein, x * 38000, SDS-PAGE and calculated for motor domain); Oryza sativa [Umeki 2006a]

pH optimum:
- 5.5 (basal activity); Oryza sativa [Umeki 2006a]
- 6 (microtubule-activated enzyme); Oryza sativa [Umeki 2006a]

Temperature optimum:
- 25 °C; Oryza sativa [Umeki 2006a]

Crystal structure:
- crystallized at 4°C using sitting drop vapor diffusion method and 20% polyethylene glycol 3350 in 0.2 M disodium hydrogen phosphate, 2.3 A resolution; Solanum tuberosum [Vinogradova 2004]
- four structures of the fragment encoding the potato KCBP from amino acids 884-1252, which include the motor core and the C-terminal extension containing the calmodulin-binding motif. The kinesin motor is in the ATP-like conformation, but loop 11 exhibits different conformational states, both ordered and disordered. When structured, loop 11 adds three additional helical turns to the N-terminal part of the following helix alpha4. Positioning of the calmodulin binding helix is not decided by crystal packing forces but is determined by the conformational state of the motor; Solanum tuberosum [Vinogradova 2008]
- K16MD, the rice kinesin motor domain complexed with Mg-ADP is crystallized by the sitting drop vapor diffusion method at 19.85°C, resulting in a 2.4 A resolution. The ADP-free form of the novel rice-plant-specific kinesin K16 is very stable, whereas the ADP-free form of conventional kinesins is labile. The overall structure of K16MD is similar to that of conventional kinesin motors domains, as expected from the high amino acid sequence similarity of 43.2%. The position and length of the L5, L11m and L12 loops, which are key functional regions, are different from those observed in conventional kinesins. Moreover, the neck-lonker region of the ADP-bound K16MD shows an ordered confirmation at a position quite different from that of conventional kinesins; Oryza sativa [Tanaka 2010]

Cloning:
- expressed in Escherichia coli BL21(DE3)pLys strain; Oryza sativa [Tanaka 2010]
- expression as fusion with green fluorescent protein in COS-7 cell; Rattus norvegicus [Dunn 2008]
- expression in Escherichia coli of fragment encoding the potato KCBP from amino acids 884-1252, which include the motor core and the C-terminal extension containing the calmodulin-binding motif; Solanum tuberosum [Vinogradova 2008]
- expression in Escherichia coli of full-length protein and motor domain alone; Oryza sativa [Umeki 2006a]
- expression in ganglion RGC-5 neurons and NIH3T3 fibroblast cells; Homo sapiens [Cho 2007]
- expression in HeLa cell; Homo sapiens [Gruneberg 2006]
- expression in mesenchymal marrow cells and COS-7 cells, as green fluorescent protein fusion protein; Homo sapiens [Luboshits 2006]
- expression in mouse cell; Mus musculus [Christodoulou 2006]
- expression of the motor domain of kinesin K16 in Escherichia coli; Oryza sativa [Umeki 2006a]

Purification:
- KIF5; Gallus gallus [Jimeno 2006]
- recombinant kinesin motor domain; Oryza sativa [Umeki 2006a]

Application:
- analysis (photoreactiveATP derivative, 2'(3')-O-(4-benzoylbenzoyl)-1,N6-etheno-ATP acts as a cross-linker to detect conformational changes in the kinesin motor domain); Oryza sativa [Umeki 2006b]
- medicine (in muscles of patients with idiopathic inflammatory myopathies, KIF4-positive inflammatory cells are found. In polymyositis and inclusion body myositis, KIF4-positive cells are mainly located around individual muscle fibers, whereas in dermamyositis, KIF4-positive cells are also near blood vessels. KIF4-positive cells are not specific to any immune lineage. In peripheral blood lymphocytes stimulated with mitogens, KIF4 expression is upregulated, and the protein is localized in the cytoplasm associated with lysosome-associated protein 1+ and perforin+ lysosomal vesicles); Homo sapiens [Bernasconi 2008]

Names used:
- AtPAKRP1; Arabidopsis thaliana [Pan 2004]
- AtPAKRP1L; Arabidopsis thaliana [Pan 2004]
- GhKCH1; Gossypium hirsutum [Preuss 2004]
- K16MD; Oryza sativa [Tanaka 2010]
- KCBP; Solanum tuberosum [Vinogradova 2004]
- KIF 14; Homo sapiens [Gruneberg 2006]
- KIF18A; Mus musculus, Homo sapiens [Luboshits 2006]
- KIF4; Homo sapiens [Lee 2004]
- KIF5; Gallus gallus [Jimeno 2006]
- KIF5B; Drosophila melanogaster [Cho 2009]
- KIF5C; Homo sapiens [Smith 2006]
- KIFC5A; Mus musculus [Zhang 2004]
- kinesin K-16 (novel rice-plant-specific kinesin K16); Oryza sativa [Tanaka 2010]
- kinesin K16; Oryza sativa [Umeki 2006a]
- kinesin K16MD; Oryza sativa [Tanaka 2010]
- kinesin KIF17b; Mus musculus [Kotaja 2006]
- kinesin kif5c; Gallus gallus [Dathe 2004]
- kinesin superfamily protein 5B; Drosophila melanogaster [Cho 2009]
- kinesin-1 motor protein; Drosophila melanogaster [Cho 2009]
- kinesin-like calmodulin-binding protein; Solanum tuberosum [Vinogradova 2004]
- KLP-6 kinesin; Caenorhabditis elegans [Peden 2005]
- MS-KIF18A; Mus musculus [Luboshits 2006]

References:
[Preuss 2004] Preuss, M.L.; Kovar, D.R.; Lee, Y.R.; Staiger, C.J.; Delmer, D.P.; Liu, B. A plant-specific kinesin binds to actin microfilaments and interacts with cortical microtubules in cotton fibers (2004), Plant Physiol., 136, 3945-3955.
[Dathe 2004] Dathe, V.; Proels, F.; Brand-Saberi, B. Expression of kinesin kif5c during chick development (2004), Anat. Embryol., 207, 475-480.
[Zhang 2004] Zhang, Y.; Sperry, A.O. Comparative analysis of two C-terminal kinesin motor proteins: KIFC1 and KIFC5A (2004), Cell Motil. Cytoskeleton, 58, 213-230.
[Peden 2005] Peden, E.M.; Barr, M.M. The KLP-6 kinesin is required for male mating behaviors and polycystin localization in Caenorhabditis elegans (2005), Curr. Biol., 15, 394-404.
[Lee 2004] Lee, Y.M.; Kim, W. Kinesin superfamily protein member 4 (KIF4) is localized to midzone and midbody in dividing cells (2004), Exp. Mol. Med., 36, 93-97.
[Jimeno 2006] Jimeno, D.; Feiner, L.; Lillo, C.; Teofilo, K.; Goldstein, L.S.; Pierce, E.A.; Williams, D.S. Analysis of kinesin-2 function in photoreceptor cells using synchronous Cre-loxP knockout of Kif3a with RHO-Cre (2006), Invest. Ophthalmol. Vis. Sci., 47, 5039-5046.
[Umeki 2006a] Umeki, N.; Mitsui, T.; Umezu, N.; Kondo, K.; Maruta, S. Preparation and characterization of a novel rice plant-specific kinesin (2006), J. Biochem., 139, 645-654.
[Vinogradova 2004] Vinogradova, M.V.; Reddy, V.S.; Reddy, A.S.; Sablin, E.P.; Fletterick, R.J. Crystal structure of kinesin regulated by Ca(2+)-calmodulin (2004), J. Biol. Chem., 279, 23504-23509.
[Kotaja 2006] Kotaja, N.; Lin, H.; Parvinen, M.; Sassone-Corsi, P. Interplay of PIWI/Argonaute protein MIWI and kinesin KIF17b in chromatoid bodies of male germ cells (2006), J. Cell Sci., 119, 2819-2825.
[Luboshits 2006] Luboshits, G.; Benayahu, D. MS-KIF18A, a kinesin, is associated with estrogen receptor (2006), J. Cell. Biochem., 100, 693-702.
[Pan 2004] Pan, R.; Lee, Y.R.; Liu, B. Localization of two homologous Arabidopsis kinesin-related proteins in the phragmoplast (2004), Planta, 220, 156-164.
[Saade 2007] Saade, M.; Irla, M.; Govin, J.; Victorero, G.; Samson, M.; Nguyen, C. Dynamic distribution of Spatial during mouse spermatogenesis and its interaction with the kinesin KIF17b (2007), Exp. Cell Res., 313, 614-626.
[Umeki 2006b] Umeki, N.; Mitsui, T.; Koike, Y.; Maruta, S. Intermolecular cross-linking of a novel rice kinesin K16 motor domain with a photoreactive ATP derivative (2006), J. Biochem., 139, 831-836.
[Umeki 2006c] Umeki, N.; Mitsui, T.; Kondo, K.; Maruta, S. Conformational change of the loop L5 in rice kinesin motor domain induced by nucleotide binding (2006), J. Biochem., 139, 857-864.
[Smith 2006] Smith, M.J.; Pozo, K.; Brickley, K.; Stephenson, F.A. Mapping the GRIF-1 binding domain of the kinesin, KIF5C, substantiates a role for GRIF-1 as an adaptor protein in the anterograde trafficking of cargoes (2006), J. Biol. Chem., 281, 27216-27228.
[Gruneberg 2006] Gruneberg, U.; Neef, R.; Li, X.; Chan, E.H.; Chalamalasetty, R.B.; Nigg, E.A.; Barr, F.A. KIF14 and citron kinase act together to promote efficient cytokinesis (2006), J. Cell Biol., 172, 363-372.
[Christodoulou 2006] Christodoulou, A.; Lederer, C.W.; Surrey, T.; Vernos, I.; Santama, N. Motor protein KIFC5A interacts with Nubp1 and Nubp2, and is implicated in the regulation of centrosome duplication (2006), J. Cell Sci., 119, 2035-2047.
[Dunn 2008] Dunn, S.; Morrison, E.E.; Liverpool, T.B.; Molina-Paris, C.; Cross, R.A.; Alonso, M.C.; Peckham, M. Differential trafficking of Kif5c on tyrosinated and detyrosinated microtubules in live cells (2008), J. Cell Sci., 121, 1085-1095.
[Bernasconi 2008] Bernasconi, P.; Cappelletti, C.; Navone, F.; Nessi, V.; Baggi, F.; Vernos, I.; Romaggi, S.; Confalonieri, P.; Mora, M.; Morandi, L.; Mantegazza, R. The kinesin superfamily motor protein KIF4 is associated with immune cell activation in idiopathic inflammatory myopathies (2008), J. Neuropathol. Exp. Neurol., 67, 624-632.
[Vinogradova 2008] Vinogradova, M.V.; Malanina, G.G.; Reddy, V.S.; Reddy, A.S.; Fletterick, R.J. Structural dynamics of the microtubule binding and regulatory elements in the kinesin-like calmodulin binding protein (2008), J. Struct. Biol., 163, 76-83.
[Cho 2007] Cho, K.I.; Cai, Y.; Yi, H.; Yeh, A.; Aslanukov, A.; Ferreira, P.A. Association of the kinesin-binding domain of RanBP2 to KIF5B and KIF5C determines mitochondria localization and function (2007), Traffic, 8, 1722-1735.
[Cho 2009] Cho, K.I.; Yi, H.; Desai, R.; Hand, A.R.; Haas, A.L.; Ferreira, P.A. RANBP2 is an allosteric activator of the conventional kinesin-1 motor protein, KIF5B, in a minimal cell-free system (2009), EMBO Rep., 10, 480-486.
[Tanaka 2010] Tanaka, K.; Umeki, N.; Toshiaki, M.; Fujimoto, Z.; Maruta, S. Crystallographic analysis reveals a unique conformation of the ADP-bound novel rice kinesin K16 (2010), Biochem. Biophys. Res. Commun., 401, 251-256.